Ligand: trans-3-ACPBPA
Type: synthetic organic

Targets:
1. GABAA receptor ρ1 subunit [GABRR1] (antagonist, selective; human)
2. GABAA receptor ρ2 subunit [GABRR2] (antagonist, selective; human)
3. GABAA receptor ρ3 subunit [GABRR3] (antagonist, selective; human)